MNXR100173: Heparan glucuronyltransferase II

Reaction: UDP + Heparan sulfate, precursor 8 = UDP-alpha-D-glucuronate + Heparan sulfate, precursor 7
Not balanced or not checked.
Compounds:
- UDP (MNXM1102128; chebi:58223), C9H11N2O12P2, charge -3, SMILES O=C1C=CN([C@@H]2O[C@H](COP(=O)([O-])OP(=O)([O-])[O-])[C@@H](O)[C@H]2O)C(=O)N1
- Heparan sulfate, precursor 8 (MNXM11792; biggM:hs_pre8)
- UDP-alpha-D-glucuronate (MNXM1104890; chebi:58052), C15H19N2O18P2, charge -3, SMILES O=C1C=CN([C@@H]2O[C@H](COP(=O)([O-])OP(=O)([O-])O[C@H]3O[C@H](C(=O)[O-])[C@@H](O)[C@H](O)[C@H]3O)[C@@H](O)[C@H]2O)C(=O)N1
- Heparan sulfate, precursor 7 (MNXM11791; biggM:hs_pre7)

The same reaction in each source database:
- BiGG GLCAT9g (Heparan glucuronyltransferase II): H+ + Heparan sulfate, precursor 8 + UDP C9H11N2O12P2 = Heparan sulfate, precursor 7 + UDP-D-glucuronate
